CDKL4 (Homo sapiens): relations recorded in HumanCyc
Pathway Commons derived these pairs by rule from the database's reactions. Any PMIDs belong to those reactions, and may not test the pair.

CDKL4 catalyses a step that follows the step catalysed by OGA [PMID 11788610].